Organism: Homo sapiens

Regulation collected from pathway and interaction resources:
Signalling regulators without a cited paper, each activates [this gene product]: IL2 [Wang]
EGR1 (Early growth response protein 1) induces transcription of [this gene product] [ENCODE-distal, PAZAR, SIGNOR, TRRUST, DoRothEA confidence A; PMID 18718911]
NFKB1 (Nuclear factor NF-kappa-B p105 subunit) induces transcription of [this gene product] [TRRUST, DoRothEA confidence D; PMID 18718911]
PGR (Progesterone receptor) represses transcription of [this gene product] [GOA; PMID 21695196]
RELA (Transcription factor p65) induces transcription of [this gene product] [TRRUST, DoRothEA confidence D; PMID 18718911]
SP1 (Transcription factor Sp1) represses transcription of [this gene product] [SIGNOR, TRRUST, DoRothEA confidence D; PMID 18718911]

Intercellular roles and location: ecm, ecm regulator, extracellular, intracellular, secreted, secreted enzyme

Target: HYAL1
Identifier: Q12794
Protein name: Hyaluronidase-1